Relations of Homo sapiens CYB5D2 in Comparative Toxicogenomics Database, through Pathway Commons
Gene-to-gene relations here were derived automatically, often by joining two papers through a shared chemical. They need not mean that one gene acts on the other.

CYB5D2 has its expression controlled by INS [PMID 28628672]; TGFB1 [PMID 30165855].
CYB5D2 is affected by 17beta-estradiol [PMID 30165855, 31614463]; 3-isobutyl-1-methyl-7H-xanthine [PMID 28628672]; Arsenic [PMID 32525701]; acrylamide [PMID 32763439]; bisphenol A [PMID 28628672, 29275510]; bisphenol F [PMID 28628672]; carbamazepine [PMID 25979313]; copper(II) sulfate [PMID 19549813]; cyclosporin A [PMID 20106945, 25562108]; dexamethasone [PMID 28628672]; doxorubicin [PMID 29803840]; hydrogen peroxide [PMID 20044591, 23410634]; indometacin [PMID 28628672]; iron dichloride [PMID 35984750]; menadione [PMID 23410634]; methylmercury chloride [PMID 28001369]; paracetamol [PMID 22230336, 33387578]; silicon dioxide [PMID 25895662]; sunitinib [PMID 31533062]; tert-butyl hydroperoxide [PMID 23410634]; valproic acid [PMID 23179753, 25979313, 27188386].